Pathway: biotin biosynthesis
Organism: Methylobacterium sp. (strain 4-46)

Class: Cofactor biosynthesis

Member: 8-amino-7-oxononanoate synthase, gene M446_5168, UniProt B0UKC8, EC 2.3.1.47
  6-carboxyhexanoyl-[ACP] + L-alanine + H(+) = (8S)-8-amino-7-oxononanoate + holo-[ACP] + CO2 [RHEA:42288]
  Cofactors: pyridoxal 5'-phosphate
  Function: Catalyzes the decarboxylative condensation of pimeloyl-[acyl-carrier protein] and L-alanine to produce 8-amino-7-oxononanoate (AON), [acyl-carrier protein], and carbon dioxide.

Sub-pathway: biotin from 7,8-diaminononanoate
Step 2 of 2: Biotin synthase, gene bioB (M446_5411), UniProt B0U811, EC 2.8.1.6
  (4R,5S)-dethiobiotin + (sulfur carrier)-SH + 2 reduced [2Fe-2S]-[ferredoxin] + 2 S-adenosyl-L-methionine = (sulfur carrier)-H + biotin + 2 5'-deoxyadenosine + 2 L-methionine + 2 oxidized [2Fe-2S]-[ferredoxin] [RHEA:22060]
  Cofactors: [4Fe-4S] cluster, [2Fe-2S] cluster
  Function: Catalyzes the conversion of dethiobiotin (DTB) to biotin by the insertion of a sulfur atom into dethiobiotin via a radical-based mechanism.
  Evidence for the pathway: by sequence model
